Category: Pulmonary Hypertension, Primary, Fenfluramine-Associated
Organism: Homo sapiens
Source: DisGeNet, disease

Members (7):
BMPR2, CAV1, HDAC1, HDAC4, HDAC5, KCNK3, SMAD9